FoxO signaling pathway
Messenger RNA Sequencing and Pathway Analysis Provide Novel Insights Into the Susceptibility to Salmonella enteritidis Infection in Chickens. Peng Li, et al. Front Genet. 2018;9:256. PMC6055056, F4

FoxO signaling pathway. Red, significantly up-regulated differentially expressed genes. Green, significantly down-regulated differentially expressed genes. Light green represents the genes involved in the pathway.

Text mining of the figure suggests these Homo sapiens genes: NLK, SKP2, MDM2, BNIP3, ATG12, PTEN, INS, ATM, GOPC, CDK2, STAT3, KLF2, GH2, IL7R
